Pathway figure: Metabolic pathway for SA production from different carbon sources by Y
Paper: Bioproduction of succinic acid from xylose by engineered Yarrowia lipolytica without pH control. Ashish A. Prabhu, et al. Biotechnol Biofuels. 2020;13:113. PMC7321536, F1
Candidate Homo sapiens genes, from OCR of the figure and alias matching: WDTC1

Caption: Metabolic pathway for SA production from different carbon sources by Y. lipolytica (G3P Glycerol-3-phosphate; DHAP Dihydroxyacetone phosphate). The introduced xylose pathway is highlighted in red color [, ]
